JMJD4: pathway-derived functional interactions
Reactome functional interaction network. Organism: Homo sapiens.

JMJD4 acts on [catalysis] ETF1.